EC 2.7.1.208: protein-N(pi)-phosphohistidine--maltose phosphotransferase

Other names: maltose PTS permease
Class: Transferases (EC 2.-.-.-) > Transferring phosphorus-containing groups (EC 2.7.-.-) > Phosphotransferases with an alcohol group as acceptor (EC 2.7.1.-)
Reaction catalysed:
- D-maltose(out) + N(pros)-phospho-L-histidyl-[protein] = alpha-maltose 6'-phosphate(in) + L-histidyl-[protein]
Rhea reactions: D-maltose(out) + N(pros)-phospho-L-histidyl-[protein] = alpha-maltose 6'-phosphate(in) + L-histidyl-[protein] (RHEA:49300)
Comments:
- This enzyme is a component (known as enzyme II) of a phosphoenolpyruvate (PEP)-dependent, sugar transporting phosphotransferase system (PTS).
- The system, which is found only in prokaryotes, simultaneously transports its substrate from the periplasm or extracellular space into the cytoplasm and phosphorylates it.
- The phosphate donor, which is shared among the different systems, is a phospho-carrier protein of low molecular mass that has been phosphorylated by EC 2.7.3.9.
- Enzyme II, on the other hand, is specific for a particular substrate, although in some cases alternative substrates can be transported with lower efficiency.
- The reaction involves a successive transfer of the phosphate group to several amino acids within the enzyme before the final transfer to the substrate.
- Formerly EC 2.7.1.69.

Swiss-Prot proteins (2 in 2 organisms):
- Bacillus subtilis (strain 168): malP (P54715)
- Escherichia coli (strain K12): malX (P19642)
